Copine-1 (gene CPNE1, UniProt Q99829, HMDBP07620, locus 20q11.22); also called Copine I

Organism: Homo sapiens
General function: Involved in calcium-dependent phospholipid binding
Specific function: May function in membrane trafficking. Exhibits calcium- dependent phospholipid binding properties
Domains: C2 (PF00168), Copine (PF07002)

Associated metabolites
Calcium; PS(16:0/16:0); PS(18:0/18:1(9Z)); PS(18:0/20:0); PS(18:0/20:4(8Z,11Z,14Z,17Z)); PS(18:0/22:5(7Z,10Z,13Z,16Z,19Z)); PS(18:0/22:6(4Z,7Z,10Z,13Z,16Z,19Z)); PS(14:0/14:0); PS(14:0/14:1(9Z)); PS(14:0/16:0); PS(14:0/16:1(9Z)); PS(14:0/18:0); PS(14:0/18:1(9Z)); PS(14:0/18:2(9Z,12Z)); PS(14:0/18:3(9Z,12Z,15Z)); PS(14:0/20:3(8Z,11Z,14Z)); PS(14:0/20:4(5Z,8Z,11Z,14Z)); PS(14:0/22:6(4Z,7Z,10Z,13Z,16Z,19Z)); PS(14:1(9Z)/14:0); PS(14:1(9Z)/14:1(9Z)); PS(14:1(9Z)/16:0); PS(14:1(9Z)/16:1(9Z)); PS(14:1(9Z)/18:0); PS(14:1(9Z)/18:1(9Z)); PS(14:1(9Z)/18:2(9Z,12Z)); PS(14:1(9Z)/18:3(9Z,12Z,15Z)); PS(14:1(9Z)/20:3(8Z,11Z,14Z)); PS(14:1(9Z)/20:4(5Z,8Z,11Z,14Z)); PS(14:1(9Z)/22:6(4Z,7Z,10Z,13Z,16Z,19Z)); PS(16:0/14:0); PS(16:0/14:1(9Z)); PS(16:0/16:1(9Z)); PS(16:0/18:0); PS(16:0/18:1(9Z)); PS(16:0/18:2(9Z,12Z)); PS(16:0/18:3(9Z,12Z,15Z)); PS(16:0/20:3(8Z,11Z,14Z)); PS(16:0/20:4(5Z,8Z,11Z,14Z)); PS(16:0/22:6(4Z,7Z,10Z,13Z,16Z,19Z)); PS(16:1(9Z)/14:0); PS(16:1(9Z)/14:1(9Z)); PS(16:1(9Z)/16:0); PS(16:1(9Z)/16:1(9Z)); PS(16:1(9Z)/18:0); PS(16:1(9Z)/18:1(9Z)); PS(16:1(9Z)/18:2(9Z,12Z)); PS(16:1(9Z)/18:3(9Z,12Z,15Z)); PS(16:1(9Z)/20:3(8Z,11Z,14Z)); PS(16:1(9Z)/20:4(5Z,8Z,11Z,14Z)); PS(16:1(9Z)/22:6(4Z,7Z,10Z,13Z,16Z,19Z)); PS(18:0/14:0); PS(18:0/14:1(9Z)); PS(18:0/16:0); PS(18:0/16:1(9Z)); PS(18:0/18:0); PS(18:0/18:2(9Z,12Z)); PS(18:0/18:3(9Z,12Z,15Z)); PS(18:0/20:3(8Z,11Z,14Z)); PS(18:0/20:4(5Z,8Z,11Z,14Z)); PS(18:1(9Z)/14:0); PS(18:1(9Z)/14:1(9Z)); PS(18:1(9Z)/16:0); PS(18:1(9Z)/16:1(9Z)); PS(18:1(9Z)/18:0); PS(18:1(9Z)/18:1(9Z)); PS(18:1(9Z)/18:2(9Z,12Z)); PS(18:1(9Z)/18:3(9Z,12Z,15Z)); PS(18:1(9Z)/20:3(8Z,11Z,14Z)); PS(18:1(9Z)/20:4(5Z,8Z,11Z,14Z)); PS(18:1(9Z)/22:6(4Z,7Z,10Z,13Z,16Z,19Z)); PS(18:2(9Z,12Z)/14:0); PS(18:2(9Z,12Z)/14:1(9Z)); PS(18:2(9Z,12Z)/16:0); PS(18:2(9Z,12Z)/16:1(9Z)); PS(18:2(9Z,12Z)/18:0); PS(18:2(9Z,12Z)/18:1(9Z)); PS(18:2(9Z,12Z)/18:2(9Z,12Z)); PS(18:2(9Z,12Z)/18:3(9Z,12Z,15Z)); PS(18:2(9Z,12Z)/20:3(8Z,11Z,14Z)); PS(18:2(9Z,12Z)/20:4(5Z,8Z,11Z,14Z)); PS(18:2(9Z,12Z)/22:6(4Z,7Z,10Z,13Z,16Z,19Z)); PS(18:3(9Z,12Z,15Z)/14:0); PS(18:3(9Z,12Z,15Z)/14:1(9Z)); PS(18:3(9Z,12Z,15Z)/16:0); PS(18:3(9Z,12Z,15Z)/16:1(9Z)); PS(18:3(9Z,12Z,15Z)/18:0); PS(18:3(9Z,12Z,15Z)/18:1(9Z)); PS(18:3(9Z,12Z,15Z)/18:2(9Z,12Z)); PS(18:3(9Z,12Z,15Z)/18:3(9Z,12Z,15Z)); PS(18:3(9Z,12Z,15Z)/20:3(8Z,11Z,14Z)); PS(18:3(9Z,12Z,15Z)/20:4(5Z,8Z,11Z,14Z)); PS(18:3(9Z,12Z,15Z)/22:6(4Z,7Z,10Z,13Z,16Z,19Z)); PS(20:3(8Z,11Z,14Z)/14:0); PS(20:3(8Z,11Z,14Z)/14:1(9Z)); PS(20:3(8Z,11Z,14Z)/16:0); PS(20:3(8Z,11Z,14Z)/16:1(9Z)); PS(20:3(8Z,11Z,14Z)/18:0); PS(20:3(8Z,11Z,14Z)/18:1(9Z)); PS(20:3(8Z,11Z,14Z)/18:2(9Z,12Z)); PS(20:3(8Z,11Z,14Z)/18:3(9Z,12Z,15Z)); PS(20:3(8Z,11Z,14Z)/20:3(8Z,11Z,14Z)); PS(20:3(8Z,11Z,14Z)/20:4(5Z,8Z,11Z,14Z)); PS(20:3(8Z,11Z,14Z)/22:6(4Z,7Z,10Z,13Z,16Z,19Z)); PS(20:4(5Z,8Z,11Z,14Z)/14:0); PS(20:4(5Z,8Z,11Z,14Z)/14:1(9Z)); PS(20:4(5Z,8Z,11Z,14Z)/16:0); PS(20:4(5Z,8Z,11Z,14Z)/16:1(9Z)); PS(20:4(5Z,8Z,11Z,14Z)/18:0); PS(20:4(5Z,8Z,11Z,14Z)/18:1(9Z)); PS(20:4(5Z,8Z,11Z,14Z)/18:2(9Z,12Z)); PS(20:4(5Z,8Z,11Z,14Z)/18:3(9Z,12Z,15Z)); PS(20:4(5Z,8Z,11Z,14Z)/20:3(8Z,11Z,14Z)); PS(20:4(5Z,8Z,11Z,14Z)/20:4(5Z,8Z,11Z,14Z)); PS(20:4(5Z,8Z,11Z,14Z)/22:6(4Z,7Z,10Z,13Z,16Z,19Z)); PS(22:6(4Z,7Z,10Z,13Z,16Z,19Z)/14:0); PS(22:6(4Z,7Z,10Z,13Z,16Z,19Z)/14:1(9Z)); PS(22:6(4Z,7Z,10Z,13Z,16Z,19Z)/16:0); PS(22:6(4Z,7Z,10Z,13Z,16Z,19Z)/16:1(9Z)); PS(22:6(4Z,7Z,10Z,13Z,16Z,19Z)/18:0); PS(22:6(4Z,7Z,10Z,13Z,16Z,19Z)/18:1(9Z)); PS(22:6(4Z,7Z,10Z,13Z,16Z,19Z)/18:2(9Z,12Z)); PS(22:6(4Z,7Z,10Z,13Z,16Z,19Z)/18:3(9Z,12Z,15Z)); PS(22:6(4Z,7Z,10Z,13Z,16Z,19Z)/20:3(8Z,11Z,14Z)); PS(22:6(4Z,7Z,10Z,13Z,16Z,19Z)/20:4(5Z,8Z,11Z,14Z)); PS(22:6(4Z,7Z,10Z,13Z,16Z,19Z)/22:6(4Z,7Z,10Z,13Z,16Z,19Z))

References
PMID 15489334, PMID 19608861, PMID 11780052, PMID 9430674